REV, homeobox-leucine zipper protein REVOLUTA (Arabidopsis thaliana)
============================================================

Lipid-related gene in the LIPID MAPS Proteome Database (LMP010486). Gene ID 836190. UniProt Q9SE43.

Synonyms: HOMEODOMAIN-LEUCINE ZIPPER PROTEIN; HOMEODOMAIN-LEUCINE ZIPPER PROTEIN IFL1; IFL; IFL1; INTERFASCICULAR FIBERLESS; INTERFASCICULAR FIBERLESS 1; MUP24.16; MUP24_16; REV; REVOLUTA
Alternate names: homeobox-leucine zipper protein REVOLUTA
Disruption Phenotype: Plants display strongly reduced auxin polar transport in inflorescence stems and hypocotyls. This phenotype is probably due to altered cell differentiation and morphology. {ECO:0000269 PubMed:11402186}.
Function: Probable transcription factor involved in the regulation of interfascicular fiber (cortical cells) and secondary xylem differentiation in the inflorescence stems. Required for lateral shoot meristems (LSMs) and flower meristems (FMs) initiation. May be involved in the determination of vascular patterning and organ polarity. {ECO:0000269 PubMed:10559440, ECO:0000269 PubMed:11169198, ECO:0000269 PubMed:11402186, ECO:0000269 PubMed:15111711, ECO:0000269 PubMed:15598805, ECO:0000269 PubMed:7555701}.
Induction: By auxin. Repressed by ZPR and miR165. {ECO:0000269 PubMed:15111711, ECO:0000269 PubMed:17237362}.
Similarity: Belongs to the HD-ZIP homeobox family. Class III subfamily. {ECO:0000305}.
Similarity: Contains 1 homeobox DNA-binding domain. {ECO:0000255 PROSITE-ProRule:PRU00108}.
Similarity: Contains 1 START domain. {ECO:0000255 PROSITE- ProRule:PRU00197}.
Subcellular Location: Nucleus {ECO:0000255 PROSITE- ProRule:PRU00108, ECO:0000269 PubMed:10559440}.
Subunit: Interacts with ESR1 and ESR2. {ECO:0000269 PubMed:17376809}.
Tissue Specificity: Expressed in the interfascicular regions of stem and vascular bundles of young roots and leaves. {ECO:0000269 PubMed:10559440}.
GO function: lipid binding (IEA); sequence-specific DNA binding transcription factor activity (ISS); transcription regulatory region DNA binding (IPI)
GO process: cell differentiation (IMP); determination of bilateral symmetry (IMP); meristem initiation (IMP); polarity specification of adaxial/abaxial axis (IMP); radial pattern formation (IMP); transcription, DNA-templated (IEA); xylem and phloem pattern formation (IMP)
GO component: nucleus (IDA)
Domains: Homeobox domain; Homeodomain-like; MEKHLA; START-like domain; START_lipid-bd_dom